flubendiamide
Mus musculus, Comparative Toxicogenomics Database, MeSH C508762

Interactions in context:
- flubendiamide promotes the reaction [Ryanodine binds to RYR1 protein] (PMID 30329129)
